Automatic matches of the figure's words to Homo sapiens gene names (unchecked): TLR4, TBK1, NLRP3, IRF3, IL1B
Automatic matches of the figure's words to Mus musculus gene names (unchecked): st, Tlr4, Tbk1, Nlrp3, Irf3

Caption: Heat stress inhibits the activation of the TLR4-NF-κB/TBK1 signaling pathway in broilers infected with Salmonella Typhimurium
Paper: Heat stress inhibits TLR4-NF-κB and TLR4-TBK1 signaling pathways in broilers infected with Salmonella Typhimurium. Wei-Hao Li, et al. Int J Biometeorol. 2021;65(11):1895-1903. PMC8536552, F7
Pathway figure: Heat stress inhibits TLR4-NFKB and TLR4-TBK1 signaling pathways in broilers infected with Salmonella Typhimurium
